Pathway: tricarboxylic acid cycle
Organism: Daucus carota (Wild carrot)

Class: Carbohydrate metabolism

Sub-pathway: isocitrate from oxaloacetate
Step 1 of 2: Citrate synthase, mitochondrial, gene CS, UniProt O80433, EC 2.3.3.16
  oxaloacetate + acetyl-CoA + H2O = citrate + CoA + H(+) [RHEA:16845]
  Location: Mitochondrion matrix
